# secreted
Organism: Homo sapiens
Source: OmniPath, locational category of intercellular communication

Members (2301):
- , 2, A1BG, A2M, A2ML1, AADACL2, AANAT, ABCB6, ABHD15, ABHD18, ABI3BP, ABO, ACAN, ACE, ACE2, ACHE, ACP3, ACP7, ACR, ACRBP, ADA2, ADAM12, ADAM17, ADAM23, ADAM28, ADAM9, ADAMDEC1, ADAMTS1, ADAMTS10, ADAMTS12, ADAMTS13, ADAMTS14, ADAMTS15, ADAMTS16, ADAMTS17, ADAMTS18, ADAMTS19, ADAMTS2, ADAMTS20, ADAMTS3, ADAMTS4, ADAMTS5, ADAMTS6, ADAMTS7, ADAMTS8, ADAMTS9, ADAMTSL1, ADAMTSL2, ADAMTSL3, ADAMTSL4
- ADAMTSL5, ADCK1, ADCYAP1, ADGRB1, ADGRB2, ADGRE3, ADGRE4P, ADGRE5, ADGRF1, ADGRG1, ADIPOQ, ADISSP, ADM, ADM2, ADM5, ADO, ADPGK, AEBP1, AFM, AFP, AGER, AGGF1, AGR2, AGRN, AGRP, AGT, AHSG, AIMP1, AKR1B10, ALB, ALCAM, ALKAL1, ALKAL2, AMBN, AMBP, AMELX, AMELY, AMH, AMN, AMTN, AMY1A, AMY1B, AMY1C, AMY2A, AMY2B, ANG, ANGPT1, ANGPT2, ANGPT4, ANGPTL1
- ANGPTL2, ANGPTL3, ANGPTL4, ANGPTL5, ANGPTL6, ANGPTL7, ANGPTL8, ANKDD1A, ANOS1, ANTXR2, ANXA1, ANXA2, ANXA2P2, AOAH, AOC1, AOC3, APCS, APELA, APLN, APOA1, APOA2, APOA4, APOA5, APOB, APOC1, APOC2, APOC3, APOC4, APOD, APOE, APOF, APOH, APOL1, APOL4, APOM, APOO, APP, ARB2A, AREG, ARSF, ARSI, ARSJ, ARSK, ART4, ART5, ARTN, ASAH1, ASAH2, ASGR1, ASIP
- ASPN, ASTL, ATRN, AVP, AZGP1, AZU1, B2M, B3GAT1, B4GALT1, B4GALT4, BAG6, BAGE, BAGE2, BAGE3, BAGE4, BAGE5, BCAN, BCHE, BDNF, BGLAP, BGN, BLTP2, BMP1, BMP10, BMP15, BMP2, BMP3, BMP4, BMP5, BMP6, BMP7, BMP8A, BMP8B, BMPER, BPI, BPIFA1, BPIFA2, BPIFA3, BPIFA4P, BPIFB1, BPIFB2, BPIFB3, BPIFB4, BPIFB6, BPIFC, BRINP2, BRINP3, BSPH1, BTBD17, BTC
- BTD, BTN1A1, C14orf93, C15orf61, C16orf89, C17orf67, C17orf99, C1QA, C1QB, C1QBP, C1QC, C1QL1, C1QL2, C1QL3, C1QL4, C1QTNF1, C1QTNF12, C1QTNF2, C1QTNF3, C1QTNF4, C1QTNF5, C1QTNF6, C1QTNF7, C1QTNF8, C1QTNF9, C1QTNF9B, C1R, C1RL, C1S, C1orf54, C2, C22orf15, C22orf39, C2orf66, C2orf69, C3, C3orf33, C4A, C4B, C4BPA, C4BPB, C5, C5orf46, C6, C6orf120, C6orf15, C7, C8A, C8B, C8G
- C9, C9orf72, CA10, CA11, CA6, CALCA, CALCB, CALR, CALU, CAMP, CARTPT, CASP4, CASP7, CATSPERG, CBLIF, CBLN1, CBLN2, CBLN3, CBLN4, CCBE1, CCDC112, CCDC126, CCDC134, CCDC3, CCDC70, CCDC80, CCER2, CCK, CCL1, CCL11, CCL13, CCL14, CCL15, CCL16, CCL17, CCL18, CCL19, CCL2, CCL20, CCL21, CCL22, CCL23, CCL24, CCL25, CCL26, CCL27, CCL28, CCL3, CCL3L1, CCL4
- CCL4L1, CCL5, CCL7, CCL8, CCN1, CCN2, CCN3, CCN4, CCN5, CCN6, CD14, CD160, CD163, CD163L1, CD164, CD177, CD200R1, CD209, CD274, CD300H, CD300LD-AS1, CD40, CD40LG, CD44, CD48, CD55, CD59, CD5L, CD6, CD63, CD70, CD74, CD86, CD8A, CD8B, CD9, CD99, CD99L2, CDCP1, CDCP2, CDNF, CDSN, CEACAM1, CEACAM16, CECR9, CEL, CELA1, CELA2A, CELA2B, CELA3A
- CELA3B, CELF2-AS1, CEMIP, CER1, CES1P1, CES4A, CES5A, CETP, CFB, CFC1, CFC1B, CFD, CFH, CFHR1, CFHR2, CFHR3, CFHR4, CFHR5, CFI, CFP, CGA, CGB1, CGB2, CGB7, CGB8, CGN, CGREF1, CHAD, CHADL, CHGA, CHGB, CHI3L1, CHI3L2, CHIA, CHID1, CHIT1, CHL1, CHLSN, CHRD, CHRDL1, CHRDL2, CHST9, CHSY1, CILP, CILP2, CIRBP, CIROZ, CKLF, CLCA1, CLCA2
- CLCA4, CLCF1, CLEC11A, CLEC18A, CLEC18B, CLEC18C, CLEC19A, CLEC3A, CLEC3B, CLEC4M, CLIC3, CLPS, CLPSL1, CLPSL2, CLU, CLUL1, CMA1, CNBD1, CNDP1, CNMD, CNPY4, CNTF, CNTN2, CNTN4, CNTN6, CNTNAP3, COCH, COL10A1, COL11A1, COL11A2, COL12A1, COL14A1, COL15A1, COL16A1, COL17A1, COL18A1, COL19A1, COL1A1, COL1A2, COL20A1, COL21A1, COL22A1, COL24A1, COL26A1, COL27A1, COL28A1, COL2A1, COL3A1, COL4A1, COL4A2
- COL4A3, COL4A4, COL4A5, COL4A6, COL5A1, COL5A2, COL5A3, COL6A1, COL6A2, COL6A3, COL6A5, COL6A6, COL7A1, COL8A1, COL8A2, COL9A1, COL9A2, COL9A3, COLEC10, COLEC11, COLQ, COMP, COPA, CORIN, CORT, CP, CPA1, CPA2, CPA3, CPA4, CPA5, CPA6, CPAMD8, CPB1, CPB2, CPE, CPN1, CPN2, CPQ, CPXM1, CPXM2, CPZ, CR1L, CRB1, CRB2, CREG1, CREG2, CRELD2, CRH, CRHBP
- CRHR2, CRIM1, CRIPTO, CRISP1, CRISP2, CRISP3, CRISPLD1, CRISPLD2, CRLF1, CRLF2, CRLF3, CRNN, CRP, CRTAC1, CRTAP, CRYAB, CSF1, CSF2, CSF2RA, CSF3, CSF3R, CSH1, CSH2, CSHL1, CSN1S1, CSN2, CSN3, CSPG5, CST1, CST11, CST2, CST3, CST4, CST5, CST6, CST7, CST8, CST9, CST9L, CST9LP1, CSTL1, CT55, CTF1, CTHRC1, CTRB1, CTRB2, CTRC, CTRL, CTSB, CTSD
- CTSG, CTSK, CTSL, CTSS, CTSW, CUTA, CX3CL1, CXADR, CXCL1, CXCL10, CXCL11, CXCL12, CXCL13, CXCL14, CXCL16, CXCL17, CXCL2, CXCL3, CXCL5, CXCL6, CXCL8, CXCL9, CYB5D2, CYTL1, DAG1, DAND5, DAO, DBH, DBP, DCD, DCN, DDR1, DEAF1, DEFA1B, DEFA3, DEFA4, DEFA5, DEFA6, DEFB1, DEFB103B, DEFB104A, DEFB105A, DEFB106B, DEFB107B, DEFB108A, DEFB108B, DEFB109B, DEFB109C, DEFB109D, DEFB110
- DEFB112, DEFB113, DEFB114, DEFB115, DEFB116, DEFB118, DEFB119, DEFB121, DEFB123, DEFB124, DEFB125, DEFB126, DEFB127, DEFB128, DEFB129, DEFB130A, DEFB130B, DEFB131A, DEFB131B, DEFB132, DEFB133, DEFB134, DEFB135, DEFB136, DEFB4A, DHH, DHRS11, DHRS13, DHRS4L2, DHRS7C, DHRSX, DIPK2A, DIPK2B, DKK1, DKK2, DKK3, DKK4, DKKL1, DLK1, DMBT1, DMKN, DMP1, DNASE1, DNASE1L2, DNASE1L3, DPP4, DPP7, DPT, DRAXIN, DSCAM
- DSPP, EBI3, ECM1, ECM2, ECRG4, EDA, EDDM13, EDDM3A, EDDM3B, EDIL3, EDN1, EDN2, EDN3, EFEMP1, EFEMP2, EFNA1, EFNA4, EGF, EGFL6, EGFL7, EGFL8, EGFLAM, EGFR, ELANE, ELN, ELSPBP1, EMC10, EMCN, EMID1, EMILIN1, EMILIN2, EMILIN3, ENAM, ENDOD1, ENDOU, ENHO, ENOX1, ENOX2, ENPP1, ENPP2, ENPP3, ENPP5, ENTPD5, ENTPD6, EPCIP, EPDR1, EPGN, EPHA10, EPHA3, EPHB6
- EPO, EPOR, EPPIN, EPYC, ERAP1, ERAP2, ERBB3, EREG, ERFE, ERO1A, ERVH48-1, ERVMER34-1, ESM1, ETV5, EXOC3-AS1, EXT2, EXTL2, EYS, F10, F11, F12, F13A1, F13B, F2, F3, F5, F7, F8, F9, FABP5, FAM131A, FAM177A1, FAM180A, FAM180B, FAM20A, FAM20C, FAM237A, FAM237B, FAM24A, FAM24B, FAM3A, FAM3B, FAM3C, FAM3D, FAP, FAS, FASLG, FAT4, FBLN1, FBLN2
- FBLN5, FBLN7, FBN1, FBN2, FBN3, FBXO45, FCAR, FCER2, FCGBP, FCGR3A, FCGR3B, FCMR, FCN1, FCN2, FCN3, FCRL5, FDCSP, FETUB, FGA, FGB, FGF1, FGF10, FGF11, FGF12, FGF13, FGF14, FGF16, FGF17, FGF18, FGF19, FGF2, FGF20, FGF21, FGF22, FGF23, FGF3, FGF4, FGF5, FGF6, FGF7, FGF8, FGF9, FGFBP1, FGFBP2, FGFBP3, FGFR2, FGFR3, FGFR4, FGG, FGL1
- FGL2, FIBIN, FJX1, FKRP, FLG, FLG2, FLRT1, FLRT2, FLRT3, FLT1, FLT3LG, FLT4, FMOD, FN1, FNDC1, FNDC4, FNDC5, FNDC7, FOLR1, FOLR2, FOLR3, FREM1, FREM3, FREY1, FRS3, FRZB, FSHB, FST, FSTL1, FSTL3, FSTL4, FSTL5, FTCDNL1, FUCA2, FURIN, FUT6, FZD8, GABBR1, GAL, GALNT1, GALNT2, GALP, GARS1, GAS6, GASK1A, GAST, GATD1, GBP1, GC, GCG
- GDF1, GDF10, GDF11, GDF15, GDF2, GDF3, GDF5, GDF6, GDF7, GDF9, GDNF, GFER, GFOD1, GFOD2, GFRA4, GGH, GH1, GH2, GHR, GHRH, GHRL, GIP, GKN1, GKN2, GKN3P, GLB1L, GLB1L2, GLDN, GLG1, GLIPR1L1, GLT1D1, GLTPD2, GNAS, GNLY, GNPTG, GNRH1, GNRH2, GP2, GPC1, GPC2, GPC3, GPC4, GPC5, GPC6, GPHA2, GPHB5, GPI, GPLD1, GPR15LG, GPX3
- GPX5, GPX6, GPX7, GREM1, GREM2, GRN, GRP, GSDMD, GSN, GUCA2A, GUCA2B, GZMA, GZMB, GZMH, GZMK, GZMM, HABP2, HAMP, HAPLN1, HAPLN2, HAPLN3, HAPLN4, HBEGF, HCFC2, HCG22, HCRT, HDC, HDGF, HEBP1, HEG1, HGF, HGFAC, HHIP, HHIPL1, HHIPL2, HHLA1, HILPDA, HLA-E, HLA-G, HMCN1, HMCN2, HMGB1, HMGB2, HMSD, HNRNPA2B1, HP, HPR, HPSE, HPSE2, HPX
- HRG, HRNR, HSD11B1L, HSP90AA1, HSP90AB1, HSPA1A, HSPB6, HSPG2, HTN1, HTN3, HTRA1, HTRA3, HTRA4, HYAL1, HYAL3, IAPP, IBSP, ICAM4, ICOS, IDE, IFI30, IFI35, IFNA10, IFNA13, IFNA14, IFNA16, IFNA17, IFNA2, IFNA21, IFNA4, IFNA5, IFNA6, IFNA7, IFNA8, IFNAR2, IFNB1, IFNE, IFNG, IFNK, IFNL1, IFNL2, IFNL3, IFNL4, IFNW1, IGF1, IGF2, IGFALS, IGFBP1, IGFBP2, IGFBP3
- IGFBP4, IGFBP5, IGFBP6, IGFBP7, IGFBPL1, IGFL1, IGFL2, IGFL3, IGFL4, IGHA1, IGHA2, IGHD, IGHD1-1, IGHE, IGHG1, IGHG2, IGHG3, IGHG4, IGHJ1, IGHM, IGHV1-18, IGHV1-2, IGHV1-24, IGHV1-3, IGHV1-38-4, IGHV1-45, IGHV1-46, IGHV1-58, IGHV1-69, IGHV1-69-2, IGHV1-69D, IGHV1-8, IGHV2-26, IGHV2-5, IGHV2-70, IGHV2-70D, IGHV3-11, IGHV3-13, IGHV3-15, IGHV3-16, IGHV3-20, IGHV3-21, IGHV3-23, IGHV3-30, IGHV3-30-3, IGHV3-30-5, IGHV3-33, IGHV3-35, IGHV3-38, IGHV3-38-3
- IGHV3-43, IGHV3-43D, IGHV3-48, IGHV3-49, IGHV3-53, IGHV3-64, IGHV3-64D, IGHV3-66, IGHV3-7, IGHV3-72, IGHV3-73, IGHV3-74, IGHV3-9, IGHV4-28, IGHV4-30-2, IGHV4-30-4, IGHV4-31, IGHV4-34, IGHV4-38-2, IGHV4-39, IGHV4-4, IGHV4-59, IGHV4-61, IGHV5-10-1, IGHV5-51, IGHV6-1, IGHV7-4-1, IGHV7-81, IGHV8-51-1, IGIP, IGKC, IGKJ1, IGKV1-12, IGKV1-13, IGKV1-16, IGKV1-17, IGKV1-27, IGKV1-33, IGKV1-37, IGKV1-39, IGKV1-5, IGKV1-6, IGKV1-8, IGKV1-9, IGKV1D-12, IGKV1D-13, IGKV1D-16, IGKV1D-17, IGKV1D-33, IGKV1D-37
- IGKV1D-39, IGKV1D-42, IGKV1D-43, IGKV1D-8, IGKV2-24, IGKV2-28, IGKV2-29, IGKV2-30, IGKV2-40, IGKV2D-24, IGKV2D-26, IGKV2D-28, IGKV2D-29, IGKV2D-30, IGKV2D-40, IGKV3-11, IGKV3-15, IGKV3-20, IGKV3-7, IGKV3D-11, IGKV3D-15, IGKV3D-20, IGKV3D-7, IGKV4-1, IGKV5-2, IGKV6-21, IGKV6D-21, IGKV6D-41, IGLC1, IGLC2, IGLC3, IGLC6, IGLC7, IGLJ1, IGLL1, IGLL5, IGLON5, IGLV1-36, IGLV1-40, IGLV1-44, IGLV1-47, IGLV1-50, IGLV1-51, IGLV10-54, IGLV11-55, IGLV2-11, IGLV2-14, IGLV2-18, IGLV2-23, IGLV2-33
- IGLV2-8, IGLV3-1, IGLV3-10, IGLV3-12, IGLV3-16, IGLV3-19, IGLV3-21, IGLV3-22, IGLV3-25, IGLV3-27, IGLV3-32, IGLV3-9, IGLV4-3, IGLV4-60, IGLV4-69, IGLV5-37, IGLV5-39, IGLV5-45, IGLV5-48, IGLV5-52, IGLV6-57, IGLV7-43, IGLV7-46, IGLV8-61, IGLV9-49, IGSF1, IGSF10, IHH, IL10, IL11, IL11RA, IL12A, IL12B, IL13, IL15, IL15RA, IL16, IL17A, IL17B, IL17C, IL17D, IL17F, IL17RA, IL17RB, IL17RE, IL17REL, IL18, IL18BP, IL19, IL1A
- IL1B, IL1F10, IL1R1, IL1R2, IL1RAP, IL1RL1, IL1RN, IL2, IL20, IL21, IL22, IL22RA2, IL23A, IL24, IL25, IL26, IL27, IL3, IL31, IL32, IL33, IL34, IL36A, IL36B, IL36G, IL36RN, IL37, IL4, IL4I1, IL4R, IL5, IL6, IL6R, IL6ST, IL7, IL7R, IL9, IL9R, IMPG1, IMPG2, INHA, INHBA, INHBB, INHBC, INHBE, INS, INS-IGF2, INSL3, INSL4, INSL5
- INSL6, IRX2-DT, ISG15, ISLR, ISM1, ISM2, ITFG1, ITGBL1, ITIH1, ITIH2, ITIH3, ITIH4, ITIH5, ITIH6, ITLN1, ITLN2, ITM2B, IZUMO4, JAM3, JCHAIN, KARS1, KAZALD1, KCNJ5-AS1, KCP, KDR, KERA, KIAA0319, KIR3DX1, KIRREL3, KISS1, KITLG, KL, KLK1, KLK10, KLK11, KLK12, KLK13, KLK14, KLK15, KLK2, KLK3, KLK4, KLK5, KLK6, KLK7, KLK8, KLK9, KLKB1, KMT2E, KNG1
- KRT10, KRTDAP, L1CAM, LACRT, LAD1, LAG3, LAIR2, LALBA, LAMA1, LAMA2, LAMA3, LAMA4, LAMA5, LAMB1, LAMB2, LAMB3, LAMB4, LAMC1, LAMC2, LAMC3, LAS2, LBP, LCAT, LCN1, LCN10, LCN12, LCN15, LCN1P1, LCN2, LCN6, LCN8, LCN9, LDLRAD2, LEAP2, LECT2, LEFTY1, LEFTY2, LEG1, LEP, LEPR, LGALS1, LGALS3, LGALS3BP, LGALS7B, LGALS9, LGI1, LGI2, LGI3, LGI4, LHB
- LIF, LIFR, LILRA2, LILRA3, LILRA5, LILRB1, LIN7C, LINC00305, LINC03122, LINGO4, LIPC, LIPF, LIPG, LIPH, LIPI, LIPK, LIPM, LIPN, LLCFC1, LNPEP, LOX, LOXL1, LOXL2, LOXL3, LOXL4, LPA, LPAL2, LPL, LPO, LRCH3, LRCOL1, LRFN5, LRG1, LRP1B, LRP8, LRRC17, LRRC4B, LTA, LTB, LTBP1, LTBP2, LTBP3, LTBP4, LTF, LUM, LUZP2, LY6G5B, LY6G5C, LY6K, LY86
- LY96, LYG1, LYG2, LYPD6, LYPD8, LYZ, LYZL1, LYZL2, LYZL4, LYZL6, MAMDC2, MAN2B2, MANF, MAPT, MASP1, MASP2, MATN1, MATN2, MATN3, MATN4, MBL2, MDFIC, MDK, MEGF10, MEGF11, MEGF6, MEGF8, MEGF9, MEI1, MENT, MEP1B, MEPE, MET, METRN, METRNL, METTL24, METTL9, MFAP2, MFAP4, MFAP5, MFGE8, MFNG, MGAT4A, MGAT5, MGP, MIA, MICA, MICB, MIF, MINPP1
- MLN, MMEL1, MMP1, MMP10, MMP11, MMP12, MMP13, MMP16, MMP17, MMP19, MMP2, MMP20, MMP21, MMP24, MMP25, MMP26, MMP28, MMP3, MMP7, MMP8, MMP9, MMRN1, MMRN2, MPEG1, MR1, MSLN, MSMB, MSMP, MST1, MST1L, MSTN, MT-RNR1, MT-RNR2, MTCL2, MTRNR2L1, MTRNR2L10, MTRNR2L11, MTRNR2L12, MTRNR2L13, MTRNR2L2, MTRNR2L3, MTRNR2L4, MTRNR2L5, MTRNR2L6, MTRNR2L7, MTRNR2L8, MTRNR2L9, MUC1, MUC13, MUC15
- MUC16, MUC17, MUC19, MUC2, MUC20, MUC3A, MUC4, MUC5AC, MUC5B, MUC6, MUC7, MUCL1, MUSTN1, MXRA5, MXRA7, MYDGF, MYL9, MYOC, MZB1, NAMPT, NAPSA, NAXE, NBL1, NCAM1, NCAN, NDFIP1, NDNF, NDP, NECTIN1, NECTIN4, NELL1, NELL2, NENF, NETO1, NGF, NGRN, NHLRC3, NICOL1, NID1, NID2, NINJ1, NLGN1, NLRP3, NMB, NMI, NMS, NMU, NODAL, NOG, NOTCH2NLA
- NOTCH2NLB, NOTCH2NLC, NOTUM, NPB, NPC2, NPFF, NPIPB15, NPIPB7, NPNT, NPPA, NPPB, NPPC, NPS, NPTX1, NPTX2, NPVF, NPW, NPY, NR0B2, NRCAM, NRG1, NRG2, NRG3, NRG4, NRN1L, NRP1, NRP2, NRTN, NSUN2, NT5DC3, NTF3, NTF4, NTN1, NTN3, NTN4, NTN5, NTNG1, NTNG2, NTS, NUCB1, NUCB2, NXPE1, NXPE3, NXPE4, NXPH1, NXPH2, NXPH3, NXPH4, NYX, OAF
- OAS1, OBP2A, OBP2B, OC90, ODAM, ODAPH, OGN, OIT3, OLFM1, OLFM2, OLFM3, OLFM4, OLFML1, OLFML2A, OLFML2B, OLFML3, OLR1, OMD, OOSP1, OOSP2, OOSP3, OOSP4A, OOSP4B, OPRPN, OPTC, ORM1, ORM2, OSCAR, OSM, OSTN, OTOA, OTOG, OTOGL, OTOL1, OTOR, OTOS, OVCH1, OVCH2, OVOS1, OXT, P3H1, P4HB, PAEP, PAM, PAMR1, PAPLN, PAPPA, PAPPA2, PATE1, PATE2
- PATE3, PATE4, PCDH12, PCDH15, PCDHA1, PCDHA10, PCDHA6, PCNA, PCOLCE, PCOLCE2, PCSK1, PCSK1N, PCSK2, PCSK5, PCSK6, PCSK9, PCYOX1L, PDAP1, PDCD1LG2, PDCD6IP, PDGFA, PDGFB, PDGFC, PDGFD, PDGFRL, PDX1, PDYN, PDZD11, PDZD2, PEBP4, PENK, PF4, PF4V1, PGA3, PGA4, PGA5, PGC, PGF, PGLYRP1, PGLYRP2, PGLYRP3, PGLYRP4, PGRMC1, PGRMC2, PI15, PI16, PI3, PIBF1, PIGR, PIK3IP1
- PILRA, PINLYP, PIP, PKD1, PKD1L1-AS1, PKD2, PKDCC, PKHD1, PLA1A, PLA2G10, PLA2G12A, PLA2G12B, PLA2G15, PLA2G1B, PLA2G2A, PLA2G2C, PLA2G2D, PLA2G2E, PLA2G2F, PLA2G3, PLA2G5, PLA2G7, PLA2R1, PLAC1, PLAC9, PLAT, PLAU, PLAUR, PLG, PLGLA, PLGLB1, PLOD3, PLTP, PLXDC1, PLXNB1, PM20D1, PMCH, PMEL, PNLIP, PNLIPRP1, PNLIPRP2, PNLIPRP3, PNOC, PODN, PODNL1, PODXL, POLGARF, POMC, PON1, PON2
- PON3, POSTN, PPBP, PPIA, PPIB, PPT1, PPY, PRADC1, PRAP1, PRB1, PRB2, PRB3, PRB4, PRELP, PRF1, PRG2, PRG3, PRG4, PRH2, PRL, PRLH, PRLR, PRND, PRNT, PROC, PROK1, PROK2, PROS1, PROZ, PRR27, PRR4, PRSS1, PRSS12, PRSS16, PRSS2, PRSS22, PRSS23, PRSS27, PRSS29P, PRSS3, PRSS33, PRSS35, PRSS36, PRSS37, PRSS38, PRSS3P2, PRSS42P, PRSS47P, PRSS48, PRSS50
- PRSS51, PRSS53, PRSS54, PRSS57, PRSS58, PRSS8, PRTN3, PRXL2A, PSAP, PSAPL1, PSEN1, PSG1, PSG11, PSG2, PSG3, PSG4, PSG5, PSG6, PSG7, PSG8, PSG9, PSORS1C2, PSPN, PTEN, PTGDS, PTH, PTH2, PTHLH, PTK7, PTMA, PTN, PTPN6, PTPRJ, PTPRR, PTPRS, PTPRZ1, PTX3, PTX4, PVR, PXDN, PXDNL, PYY, PYY2, PYY3, PZP, QPCT, QRFP, QSOX1, QSOX2, R3HDML
- RAET1E, RAET1G, RARRES1, RARRES2, RBAKDN, RBP3, RBP4, REG1A, REG1B, REG3A, REG3G, REG4, RELN, REN, RETN, RETNLB, RGMA, RGMB, RIMS2, RLN1, RLN2, RLN3, RNASE1, RNASE10, RNASE11, RNASE12, RNASE13, RNASE2, RNASE3, RNASE4, RNASE6, RNASE7, RNASE8, RNASE9, RNASET2, RNLS, RNPEP, RPH3A, RPS19, RPTN, RS1, RSPO1, RSPO2, RSPO3, RSPO4, RSPRY1, RTBDN, S100A1, S100A10, S100A11
- S100A12, S100A13, S100A14, S100A16, S100A2, S100A3, S100A4, S100A5, S100A6, S100A7, S100A7A, S100A7L2, S100A8, S100A9, S100B, S100G, S100P, S100Z, SAA1, SAA2, SAA4, SAMD1, SBSN, SBSPON, SCEL, SCG2, SCG3, SCG5, SCGB1A1, SCGB1C1, SCGB1C2, SCGB1D1, SCGB1D2, SCGB1D4, SCGB2A1, SCGB2A2, SCGB2B2, SCGB3A1, SCGB3A2, SCGN, SCN1B, SCPEP1, SCPPPQ1, SCRG1, SCT, SCUBE1, SCUBE2, SCUBE3, SDC1, SDC4
- SDCBP, SDF2, SECTM1, SELENOP, SEMA3A, SEMA3B, SEMA3C, SEMA3D, SEMA3E, SEMA3F, SEMA3G, SEMG1, SEMG2, SERPINA1, SERPINA10, SERPINA11, SERPINA12, SERPINA13P, SERPINA3, SERPINA4, SERPINA5, SERPINA6, SERPINA7, SERPINA9, SERPINB1, SERPINB2, SERPINB5, SERPINC1, SERPIND1, SERPINE1, SERPINE2, SERPINE3, SERPINF1, SERPINF2, SERPING1, SERPINI1, SERPINI2, SFN, SFRP1, SFRP2, SFRP4, SFRP5, SFTA2, SFTA3, SFTPA1, SFTPA2, SFTPB, SFTPC, SFTPD, SHBG
- SHE, SHH, SIGLEC1, SIGLEC10, SIGLEC6, SIRPB2, SIRPD, SLAMF1, SLAMF7, SLC6A8, SLC7A5, SLIT1, SLIT2, SLIT3, SLITRK1, SLPI, SLURP1, SLURP2, SMIM20, SMIM43, SMOC1, SMOC2, SMPD1, SMPDL3A, SMPDL3B, SMR3A, SMR3B, SNCA, SNED1, SNORC, SNX14, SOCS2, SOD3, SORBS1, SORL1, SOST, SOSTDC1, SPACA3, SPACA5B, SPACA7, SPAG11A, SPAG11B, SPARC, SPARCL1, SPATA20, SPATA6, SPINK1, SPINK13, SPINK14, SPINK2
- SPINK4, SPINK5, SPINK6, SPINK7, SPINK8, SPINK9, SPINT1, SPINT3, SPINT4, SPMIP8, SPOCK1, SPOCK2, SPOCK3, SPON1, SPON2, SPP1, SPP2, SPRING1, SPRR2A, SPX, SRGN, SRPX, SRPX2, SSBP3-AS1, SSC4D, SSC5D, SSPOP, SST, ST3GAL1, ST3GAL2, ST3GAL3, ST3GAL4, ST6GAL1, ST8SIA2, ST8SIA4, STATH, STC1, STC2, STRCP1, STX1A, SULF1, SULF2, SUSD4, SVBP, SVEP1, TAC1, TAC3, TAC4, TAFA1, TAFA3
- TAFA4, TAFA5, TBL2, TCHH, TCHHL1, TCN1, TCN2, TCTN1, TECTA, TECTB, TEK, TENT5B, TEX101, TEX264, TF, TFF1, TFF2, TFF3, TFPI, TFPI2, TFRC, TG, TGFA, TGFB1, TGFB2, TGFB3, TGFBI, TGFBR2, TGFBR3, TGM2, THBS1, THBS2, THBS3, THBS4, THEM6, THNSL2, THPO, THSD1, THSD4, THSD7A, TIMD4, TIMP1, TIMP2, TIMP3, TIMP4, TINAG, TINAGL1, TLL1, TLL2, TMEFF2
- TMEM119, TMEM25, TMEM98, TMPRSS11D, TMPRSS11E, TMPRSS13, TMPRSS2, TMPRSS4, TMX1, TNC, TNF, TNFAIP6, TNFRSF11B, TNFRSF18, TNFRSF1A, TNFRSF1B, TNFRSF25, TNFRSF6B, TNFSF10, TNFSF11, TNFSF12, TNFSF13, TNFSF13B, TNFSF14, TNFSF15, TNFSF18, TNFSF4, TNFSF8, TNFSF9, TNN, TNR, TNXB, TOR2A, TPO, TPSAB1, TPSB2, TPSD1, TREM1, TREM2, TREML4, TRH, TSHB, TSKU, TSLP, TSPEAR, TTC9B, TTR, TUB, TUFT1, TULP1
- TULP2, TULP3, TWSG1, TXLNA, TXN, TXNDC16, TYK2, UCMA, UCN, UCN2, UCN3, ULBP1, ULBP2, UMOD, UQCC6, USH2A, UTS2, UTS2B, VASH1, VASH2, VASN, VASP, VCAM1, VCAN, VEGFA, VEGFB, VEGFC, VEGFD, VGF, VIM, VIP, VIT, VMO1, VSTM1, VSTM2A, VSTM2L, VSTM4, VTN, VWA1, VWA2, VWA3A, VWA5B1, VWA7, VWC2, VWC2L, VWCE, VWDE, VWF, WDR25, WFDC1
- WFDC10A, WFDC10B, WFDC11, WFDC12, WFDC13, WFDC2, WFDC3, WFDC5, WFDC6, WFDC8, WFDC9, WFIKKN1, WFIKKN2, WIF1, WNT1, WNT10A, WNT10B, WNT11, WNT16, WNT2, WNT2B, WNT3, WNT3A, WNT4, WNT5A, WNT5B, WNT6, WNT7A, WNT7B, WNT8A, WNT8B, WNT9A, WNT9B, XCL1, XCL2, XDH, XYLT1, XYLT2, YBX1, ZBED3, ZFP91, ZG16, ZG16B, ZNF22-AS1, ZP1, ZP2, ZP3, ZP4, ZPBP, ZPBP2
- ZPLD1